Organism: Methylibium petroleiphilum (strain ATCC BAA-1232 / LMG 22953 / PM1)

Member: Acyl carrier protein, gene acpP (Mpe_A0639), UniProt A2SDG2
  Location: Cytoplasm
  Function: Carrier of the growing fatty acid chain in fatty acid biosynthesis.
  Evidence for the pathway: by sequence model

Pathway: fatty acid biosynthesis (lipid metabolism) in Methylibium petroleiphilum (strain ATCC BAA-1232 / LMG 22953 / PM1).
